Reaction: C15815 + L-Tyrosine + Iminoglycine <=> 4-Methyl-5-(2-phosphoethyl)-thiazole
KEGG reaction R07465

[Equation]
C15815 + L-Tyrosine + Iminoglycine <=> 4-Methyl-5-(2-phosphoethyl)-thiazole

[Pathways]
Thiamine metabolism

[Orthologs]
thiazole synthase (thiG, K03149): E. coli thiG

[Comment]
unclear reaction
